MDL1 (SGD:S000004178)
Organism: Saccharomyces cerevisiae S288C
Type: Gene Ontology causal activity model

Annotated activities:
- MDL1 has ABC-type oligopeptide transporter activity [mutant phenotype: PMID 11251115]
- MDL1 has ATP hydrolysis activity [direct assay: PMID 12746444]
- MDL1 acts in oligopeptide export from mitochondrion [mutant phenotype: PMID 11251115]
Other statements:
- MDL1 (located in mitochondrial inner membrane) [direct assay: PMID 11251115]
- MDL1 (located in mitochondrion) [high throughput direct assay: PMID 16823961]